iBWG_1329: Nucleotide Salvage Pathway
Organism: Escherichia coli BW2952
139 reactions and 76 genes.

reaction | equation | compartment | EC | gene rule | PMID
2',3'-cyclic-nucleotide phosphodiesterase (UMP) (periplasm) | 2',3'-Cyclic UMP + H2O -> 3 UMP + H+ | periplasm | 3.1.4.16 | BWG_RS21720 | -
3'-nucleotidase (UMP) (periplasm) | 3 UMP + H2O -> Phosphate + Uridine | periplasm | 3.1.3.6 | BWG_RS21720 | -
2',3'-cyclic-nucleotide phosphodiesterase (AMP) (periplasm) | 2',3'-Cyclic AMP + H2O -> 3 AMP + H+ | periplasm | 3.1.4.16 | BWG_RS21720 | -
3'-nucleotidase (AMP) (periplasm) | 3 AMP + H2O -> Adenosine + Phosphate | periplasm | 3.1.3.6 | BWG_RS21720 | -
2',3'-cyclic-nucleotide phosphodiesterase (GMP) (periplasm) | 2',3'-Cyclic GMP + H2O -> Guanosine 3 phosphate + H+ | periplasm | 3.1.4.16 | BWG_RS21720 | -
3'-nucleotidase (GMP) (periplasm) | Guanosine 3 phosphate + H2O -> Guanosine + Phosphate | periplasm | 3.1.3.6 | BWG_RS21720 | -
2',3'-cyclic-nucleotide phosphodiesterase (CMP) (periplasm) | 2',3'-Cyclic CMP + H2O -> 3 CMP + H+ | periplasm | 3.1.4.16 | BWG_RS21720 | -
3'-nucleotidase (CMP) (periplasm) | 3 CMP + H2O -> Cytidine + Phosphate | periplasm | 3.1.3.6 | BWG_RS21720 | -
Adenylate kinase | AMP + ATP <-> 2 ADP | cytosol | 2.7.4.3 | BWG_RS01980 | -
Adentylate kinase (GTP) | AMP + GTP <-> ADP + GDP | cytosol | 2.7.4.10, 2.7.4.4 | BWG_RS01980 | -
Adenylate cyclase | ATP -> CAMP + Diphosphate | cytosol | 4.6.1.1 | BWG_RS19245 | -
3',5'-cyclic-nucleotide phosphodiesterase | CAMP + H2O -> AMP + H+ | cytosol | 3.1.4.53, 3.1.4.17 | BWG_RS07265 | -
ADPribose diphosphatase | ADPribose + H2O -> AMP + 2 H+ + Alpha-D-Ribose 5-phosphate | cytosol | 3.6.1.13 | BWG_RS17055 or BWG_RS15200 | -
Ap5A hydrolase | P1,P5-Bis(5'-adenosyl) pentaphosphate + H2O -> ADP + ATP + 2 H+ | cytosol | 3.6.1.61 | BWG_RS00255 | -
Ap4A synthetase | 2 ATP + H+ -> P1,P4-Bis(5'-adenosyl) tetraphosphate + Diphosphate | cytosol | 2.7.7 | BWG_RS14485 | -
Ap4A hydrolase | P1,P4-Bis(5'-adenosyl) tetraphosphate + H2O -> 2 ADP + 2 H+ | cytosol | 3.6.1.41 | BWG_RS00255 | -
AMP nucleosidase | AMP + H2O -> Adenine + Alpha-D-Ribose 5-phosphate | cytosol | 3.2.2.4 | BWG_RS09815 | -
Adenine deaminase | Adenine + H2O + H+ -> Hypoxanthine + Ammonium | cytosol | 3.5.4.2 | BWG_RS18505 | -
Hypoxanthine phosphoribosyltransferase (Hypoxanthine) | Hypoxanthine + 5-Phospho-alpha-D-ribose 1-diphosphate -> IMP + Diphosphate | cytosol | 2.4.2.8 | BWG_RS01215 or BWG_RS00635 | -
5'-nucleotidase (IMP) | H2O + IMP -> Inosine + Phosphate | cytosol | 3.1.3.5, 3.1.3.99 | BWG_RS13720 | -
Inosine hydrolase | H2O + Inosine -> Hypoxanthine + D-Ribose | cytosol | 3.2.2.8, 3.2.2.2, 3.2.2.1 | BWG_RS00145 | -
Hypoxanthine dehydrogenase | H2O + Hypoxanthine + Nicotinamide adenine dinucleotide -> H+ + Nicotinamide adenine dinucleotide - reduced + Xanthine | cytosol | 1.17.1.4 | BWG_RS14360 and BWG_RS14365 and BWG_RS14370 | -
Purine-nucleoside phosphorylase (Xanthosine) | Phosphate + Xanthosine <-> Alpha-D-Ribose 1-phosphate + Xanthine | cytosol | 2.4.2.1, 2.4.2.- | BWG_RS11995 | -
Purine-nucleoside phosphorylase (Adenosine) | Adenosine + Phosphate <-> Adenine + Alpha-D-Ribose 1-phosphate | cytosol | 2.4.2.1 | BWG_RS22665 | -
Adenine phosphoribosyltransferase | Adenine + 5-Phospho-alpha-D-ribose 1-diphosphate -> AMP + Diphosphate | cytosol | 2.4.2.8, 2.4.2.7 | BWG_RS01955 | -
Purine-nucleoside phosphorylase (Deoxyadenosine) | Deoxyadenosine + Phosphate <-> 2-Deoxy-D-ribose 1-phosphate + Adenine | cytosol | 2.4.2.1 | BWG_RS22665 | -
Deoxyuridine phosphorylase | Deoxyuridine + Phosphate <-> 2-Deoxy-D-ribose 1-phosphate + Uracil | cytosol | 2.4.2.3, 2.4.2.1, 2.4.2.4, 2.4.2.2 | BWG_RS22655 or BWG_RS22665 | -
Purine-nucleoside phosphorylase (Deoxyguanosine) | Deoxyguanosine + Phosphate <-> 2-Deoxy-D-ribose 1-phosphate + Guanine | cytosol | 2.4.2.1, 2.4.2.4 | BWG_RS11995 or BWG_RS22665 | -
Purine-nucleoside phosphorylase (Deoxyinosine) | Deoxyinosine + Phosphate <-> 2-Deoxy-D-ribose 1-phosphate + Hypoxanthine | cytosol | 2.4.2.1, 2.4.2.4 | BWG_RS11995 or BWG_RS22665 | -
Thymidine phosphorylase | Phosphate + Thymidine <-> 2-Deoxy-D-ribose 1-phosphate + Thymine | cytosol | 2.4.2.4, 2.4.2.2 | BWG_RS22655 | -
Purine-nucleoside phosphorylase (Inosine) | Inosine + Phosphate <-> Hypoxanthine + Alpha-D-Ribose 1-phosphate | cytosol | 2.4.2.15, 2.4.2.1 | BWG_RS11995 or BWG_RS22665 | -
Pyrimidine-nucleoside phosphorylase (uracil) | Phosphate + Uridine <-> Alpha-D-Ribose 1-phosphate + Uracil | cytosol | 2.4.2.3, 2.4.2.2 | BWG_RS19370 | -
Purine-nucleoside phosphorylase (Guanosine) | Guanosine + Phosphate <-> Guanine + Alpha-D-Ribose 1-phosphate | cytosol | 2.4.2.15, 2.4.2.1 | BWG_RS11995 or BWG_RS22665 | -
Guanine deaminase | Guanine + H2O + H+ -> Ammonium + Xanthine | cytosol | 3.5.4.3 | BWG_RS14445 | -
Xanthine phosphoribosyltransferase | 5-Phospho-alpha-D-ribose 1-diphosphate + Xanthine -> Diphosphate + Xanthosine 5'-phosphate | cytosol | 2.4.2.8, 2.4.2.22 | BWG_RS01215 | -
5'-nucleotidase (XMP) | H2O + Xanthosine 5'-phosphate -> Phosphate + Xanthosine | cytosol | 3.1.3.5 | BWG_RS13720 | -
Xanthosine hydrolase | H2O + Xanthosine -> D-Ribose + Xanthine | cytosol | 3.2.2.1 | BWG_RS00145 | -
Xanthine dehydrogenase | H2O + Nicotinamide adenine dinucleotide + Xanthine -> H+ + Nicotinamide adenine dinucleotide - reduced + Urate | cytosol | 1.17.1.4 | BWG_RS14360 and BWG_RS14365 and BWG_RS14370 | -
Guanine phosphoribosyltransferase | Guanine + 5-Phospho-alpha-D-ribose 1-diphosphate -> GMP + Diphosphate | cytosol | 2.4.2.8, 2.4.2.7, 2.4.2.22 | BWG_RS01215 or BWG_RS00635 | -
Guanylate kinase (GMP:ATP) | ATP + GMP <-> ADP + GDP | cytosol | 2.7.4.8 | BWG_RS18405 | -
5'-nucleotidase (GMP) | GMP + H2O -> Guanosine + Phosphate | cytosol | 3.1.3.5 | BWG_RS13720 | -
Guanosine kinase | ATP + Guanosine -> ADP + GMP + H+ | cytosol | 2.7.1.73 | BWG_RS01995 | -
Dihydrouracil dehydrogenase (NAD) | 5,6-dihydrouracil + Nicotinamide adenine dinucleotide <-> H+ + Nicotinamide adenine dinucleotide - reduced + Uracil | cytosol | 1.3.1.1 | BWG_RS10665 and BWG_RS10660 | -
Pyrimidine oxygenase | H+ + Nicotinamide adenine dinucleotide - reduced + O2 + Uracil -> Nicotinamide adenine dinucleotide + Ureidoacrylate peracid | cytosol | - | BWG_RS04800 and BWG_RS04775 | -
Peroxyureidoacrylate hydrolase | H2O + Ureidoacrylate peracid -> Carbamate + H+ + Peroxyaminoacrylate | cytosol | 3.5.1.110 | BWG_RS04795 | -
Carbamate deaminase | Carbamate + 2 H+ -> CO2 + Ammonium | cytosol | 4.2.1.104, 3.5.1.110 | none (spontaneous) | -
Peroxyaminoacrylate reductase | Nicotinamide adenine dinucleotide - reduced + Peroxyaminoacrylate -> 3-Aminoacrylate + H2O + Nicotinamide adenine dinucleotide | cytosol | - | BWG_RS04790 | -
3-aminoacrylate hydrolase | 3-Aminoacrylate + H2O + H+ -> Malonate semialdehyde + Ammonium | cytosol | 3.5.1.- | BWG_RS04785 | -
Malonic semialdehyde reductase | H+ + Malonate semialdehyde + Nicotinamide adenine dinucleotide phosphate - reduced -> 3-Hydroxypropanoate + Nicotinamide adenine dinucleotide phosphate | cytosol | 1.1.1.298, 1.1.1.- | BWG_RS04780 or BWG_RS07530 | -
Uracil phosphoribosyltransferase | 5-Phospho-alpha-D-ribose 1-diphosphate + Uracil -> Diphosphate + UMP | cytosol | 2.4.2.9 | BWG_RS12470 | -
5'-nucleotidase (UMP) | H2O + UMP -> Phosphate + Uridine | cytosol | 3.1.3.5 | BWG_RS13720 or BWG_RS22605 | -
Uridine kinase (GTP:Uridine) | GTP + Uridine -> GDP + H+ + UMP | cytosol | 2.7.1.48 | BWG_RS10250 | -
UMP kinase | ATP + UMP <-> ADP + UDP | cytosol | 2.7.4.4, 2.7.4.22, 2.7.4.14 | BWG_RS04255 or BWG_RS00865 | -
Insosine kinase | ATP + Inosine -> ADP + H+ + IMP | cytosol | 2.7.1.73 | BWG_RS01995 | -
ATP amine hydrolysis (spontaneous) | ATP + H2O + H+ -> ITP + Ammonium | cytosol | 3.5.4.17, 3.5.4.18 | none (spontaneous) | -
Adentylate kinase (ITP) | AMP + ITP <-> ADP + IDP | cytosol | - | BWG_RS01980 | -
Nucleoside triphosphate pyrophosphorylase (itp) | H2O + ITP -> H+ + IMP + Diphosphate | cytosol | 3.6.1.8, 3.6.1.-, 3.6.1.9 | BWG_RS14795 | -
Nucleoside-triphosphatase (ITP) | H2O + ITP -> H+ + IDP + Phosphate | cytosol | 3.6.1.5 | BWG_RS21455 or BWG_RS22720 | -
CMP nucleosidase | CMP + H2O -> Cytosine + Alpha-D-Ribose 5-phosphate | cytosol | 3.2.2.10 | - | -
Cytidylate kinase (CMP) | ATP + CMP <-> ADP + CDP | cytosol | 2.7.4.25, 2.7.4.14 | BWG_RS04255 | -
Nucleoside-diphosphate kinase (ATP:CDP) | ATP + CDP <-> ADP + CTP | cytosol | 2.7.4.6 | BWG_RS12575 or BWG_RS01980 | -
Nucleoside triphosphate pyrophosphorylase (ctp) | CTP + H2O -> CMP + H+ + Diphosphate | cytosol | 3.6.1.8, 3.6.1.9, 3.6.1.65 | BWG_RS08660 or BWG_RS13905 | -
Nucleoside-triphosphatase (CTP) | CTP + H2O -> CDP + H+ + Phosphate | cytosol | 3.6.1.5, 3.6.1.15 | BWG_RS21455 | -
Ribonucleoside-diphosphate reductase (CDP) | CDP + Reduced thioredoxin -> DCDP + H2O + Oxidized thioredoxin | cytosol | 1.17.4.1 | ((BWG_RS11105 and BWG_RS11110) and BWG_RS19110) or ((BWG_RS11105 and BWG_RS11110) and BWG_RS12925) | -
Cytidylate kinase (dCMP) | ATP + DCMP <-> ADP + DCDP | cytosol | 2.7.4.13, 2.7.4.14, 2.7.4.25 | BWG_RS04255 | -
Nucleoside-diphosphate kinase (ATP:dCDP) | ATP + DCDP <-> ADP + DCTP | cytosol | 2.7.4.6 | BWG_RS01980 or BWG_RS12575 | -
DCTP deaminase | DCTP + H2O + H+ -> DUTP + Ammonium | cytosol | 3.5.4.13 | BWG_RS10245 | -
DUTP diphosphatase | DUTP + H2O -> DUMP + H+ + Diphosphate | cytosol | 3.6.1.-, 3.6.1.23, 3.6.1.9 | BWG_RS18365 or BWG_RS11195 | -
5'-nucleotidase (dUMP) | DUMP + H2O -> Deoxyuridine + Phosphate | cytosol | 3.1.3.5, 3.1.3.89 | BWG_RS11400 or BWG_RS13720 or BWG_RS22605 | -
Deoxyuridine kinase (ATP:Deoxyuridine) | ATP + Deoxyuridine -> ADP + DUMP + H+ | cytosol | 2.7.1.145, 2.7.1.21 | BWG_RS05895 | -
Thymidylate synthase | DUMP + 5,10-Methylenetetrahydrofolate -> 7,8-Dihydrofolate + DTMP | cytosol | 2.1.1.45 | BWG_RS14155 | -
DTMP kinase | ATP + DTMP <-> ADP + DTDP | cytosol | 2.7.4.13, 2.7.4.12, 2.7.4.9 | BWG_RS05255 | -
Nucleoside-diphosphate kinase (ATP:dTDP) | ATP + DTDP <-> ADP + DTTP | cytosol | 2.7.4.6 | BWG_RS01980 or BWG_RS12575 | -
Nucleoside triphosphate pyrophosphorylase (dttp) | DTTP + H2O -> DTMP + H+ + Diphosphate | cytosol | 3.6.1.19, 3.6.1.9 | BWG_RS13905 or BWG_RS11195 | -
5'-nucleotidase (dTMP) | DTMP + H2O -> Phosphate + Thymidine | cytosol | 3.1.3.35, 3.1.3.89, 3.1.3.5 | BWG_RS11400 or BWG_RS13720 or BWG_RS22605 | -
Thymidine kinase (ATP:thymidine) | ATP + Thymidine -> ADP + DTMP + H+ | cytosol | 2.7.1.145, 2.7.1.21 | BWG_RS05895 | -
Uridylate kinase (dUMP) | ATP + DUMP <-> ADP + DUDP | cytosol | 2.7.4.13, 2.7.4.4, 2.7.4.9 | BWG_RS00865 | -
Nucleoside-diphosphate kinase (ATP:dUDP) | ATP + DUDP <-> ADP + DUTP | cytosol | 2.7.4.6 | BWG_RS12575 or BWG_RS01980 | -
Nucleoside triphosphate pyrophosphorylase (dctp) | DCTP + H2O -> DCMP + H+ + Diphosphate | cytosol | 3.6.1.9, 3.6.1.12, 3.6.1.65 | BWG_RS13905 or BWG_RS11195 or BWG_RS08660 | -
5'-nucleotidase (dCMP) | DCMP + H2O -> Deoxycytidine + Phosphate | cytosol | 3.1.3.5, 3.1.3.89 | BWG_RS13720 or BWG_RS11400 | -
Deoxycytidine deaminase | Deoxycytidine + H2O + H+ -> Deoxyuridine + Ammonium | cytosol | 3.5.4.5 | BWG_RS10645 | -
Ribonucleoside-diphosphate reductase (CDP) (glutaredoxin) | CDP + Glutaredoxin (reduced) -> DCDP + Glutaredoxin (oxidized) + H2O | cytosol | - | (BWG_RS03940 and (BWG_RS13365 and BWG_RS13370)) or (BWG_RS18215 and (BWG_RS13365 and BWG_RS13370)) or (BWG_RS08115 and (BWG_RS13365 and BWG_RS13370)) or (BWG_RS05085 and (BWG_RS13365 and BWG_RS13370)) | -
Ribonucleoside-triphosphate reductase (CTP) (flavodoxin) | CTP + 2 Flavodoxin reduced + 2 H+ -> DCTP + 2 Flavodoxin semi oxidized + H2O | cytosol | - | (BWG_RS03065 and BWG_RS19850 and BWG_RS21840 and BWG_RS21835) or (BWG_RS14510 and BWG_RS19850 and BWG_RS21840 and BWG_RS21835) or (BWG_RS03065 and BWG_RS21840) or (BWG_RS14510 and BWG_RS21840) | -
GTP amine hydrolysis (spontaneous) | GTP + H2O + H+ -> Ammonium + XTP | cytosol | - | none (spontaneous) | -
Nucleoside triphosphate pyrophosphorylase (xtp) | H2O + XTP -> H+ + Diphosphate + Xanthosine 5'-phosphate | cytosol | 3.6.1.66, 3.6.1.- | BWG_RS14795 | -
Nucleoside-triphosphatase (XTP) | H2O + XTP -> H+ + Phosphate + XDP | cytosol | 3.6.1 | BWG_RS22720 | -
Guanylate cyclase | GTP -> 3',5'-Cyclic GMP + Diphosphate | cytosol | 4.6.1.2, 4.6.1.1 | - | -
3',5'-cyclic-nucleotide phosphodiesterase | 3',5'-Cyclic GMP + H2O -> GMP + H+ | cytosol | 3.1.4.35, 3.1.4.17 | BWG_RS07265 | -
Gp4G hydrolase | P1,P4-Bis(5'-guanosyl) tetraphosphate + H2O -> 2 GDP + 2 H+ | cytosol | - | BWG_RS00255 | -
Nicotinate-nucleotide adenylyltransferase | ATP + H+ + Nicotinate D-ribonucleotide <-> Deamino-NAD+ + Diphosphate | cytosol | 2.7.7.18, 2.7.7.1 | BWG_RS02850 | -
Nucleoside-diphosphate kinase (ATP:GDP) | ATP + GDP <-> ADP + GTP | cytosol | 2.7.4.6 | BWG_RS01980 or BWG_RS12575 | -
Nucleoside-diphosphate kinase (ATP:UDP) | ATP + UDP <-> ADP + UTP | cytosol | 2.7.4.6 | BWG_RS01980 or BWG_RS12575 | -
Ribonucleoside-triphosphate reductase (UTP) (flavodoxin) | 2 Flavodoxin reduced + 2 H+ + UTP -> DUTP + 2 Flavodoxin semi oxidized + H2O | cytosol | - | (BWG_RS03065 and BWG_RS19850 and BWG_RS21840 and BWG_RS21835) or (BWG_RS14510 and BWG_RS19850 and BWG_RS21840 and BWG_RS21835) or (BWG_RS03065 and BWG_RS21840) or (BWG_RS14510 and BWG_RS21840) | -
Nucleoside triphosphate pyrophosphorylase (utp) | H2O + UTP -> H+ + Diphosphate + UMP | cytosol | 3.6.1.8, 3.6.1.9 | BWG_RS13905 | -
Nucleoside-triphosphatase (GTP) (periplasm) | GTP + H2O -> GDP + H+ + Phosphate | periplasm | 3.6.1.5, 3.6.5.5, 3.6.1.15, 3.6.5.3, 3.6.5.1, 3.6.5.2, 3.6.5.6, 3.6.5.4 | BWG_RS04625 | -
Nucleoside-triphosphatase (GTP) | GTP + H2O -> GDP + H+ + Phosphate | cytosol | 3.6.1.5, 3.6.5.5, 3.6.1.15, 3.6.5.3, 3.6.5.1, 3.6.5.2, 3.6.5.6, 3.6.5.4 | BWG_RS21455 | -
5'-nucleotidase (AMP) | AMP + H2O -> Adenosine + Phosphate | cytosol | 3.1.3.5 | BWG_RS13720 | -
Adenosine deaminase | Adenosine + H2O + H+ -> Inosine + Ammonium | cytosol | 3.5.4.4 | BWG_RS07950 | -
Adenosine kinase | Adenosine + ATP -> ADP + AMP + H+ | cytosol | 2.7.1.74, 2.7.1.20 | BWG_RS01980 | -
5'-nucleotidase (dAMP) | DAMP + H2O -> Deoxyadenosine + Phosphate | periplasm | 3.1.3.5, 3.1.3.89 | ushA [BWG_RS02010] or BWG_RS20890 | -
5'-nucleotidase (CMP) | CMP + H2O -> Cytidine + Phosphate | cytosol | 3.1.3.5, 3.1.3.91 | BWG_RS13720 | -
Cytidine deaminase | Cytidine + H2O + H+ -> Ammonium + Uridine | cytosol | 3.5.4.5 | BWG_RS10645 | -
Cytidine kinase (GTP) | Cytidine + GTP -> CMP + GDP + H+ | cytosol | 2.7.1.48, 2.7.1.213 | BWG_RS10250 | -
5'-nucleotidase (XMP) | H2O + Xanthosine 5'-phosphate -> Phosphate + Xanthosine | periplasm | 3.1.3.5 | ushA [BWG_RS02010] or BWG_RS20890 | -
5'-nucleotidase (IMP) | H2O + IMP -> Inosine + Phosphate | periplasm | 3.1.3.5, 3.1.3.99 | ushA [BWG_RS02010] or BWG_RS20890 | -
5'-nucleotidase (AMP) | AMP + H2O -> Adenosine + Phosphate | periplasm | 3.1.3.5 | ushA [BWG_RS02010] or BWG_RS20890 | -
5'-nucleotidase (dGMP) | DGMP + H2O -> Deoxyguanosine + Phosphate | periplasm | 3.1.3.5, 3.1.3.89 | ushA [BWG_RS02010] or BWG_RS20890 | -
5'-nucleotidase (dIMP) (periplasm) | DIMP C10H12N4O7P + H2O -> Deoxyinosine + Phosphate | periplasm | - | ushA [BWG_RS02010] or BWG_RS20890 | -
5'-nucleotidase (dUMP) | DUMP + H2O -> Deoxyuridine + Phosphate | periplasm | 3.1.3.5, 3.1.3.89 | ushA [BWG_RS02010] or BWG_RS20890 | -
Nucleoside triphosphate pyrophosphorylase (gtp) | GTP + H2O -> GMP + H+ + Diphosphate | cytosol | 3.6.1.8, 3.6.1.-, 3.6.1.9 | BWG_RS00505 or BWG_RS13905 | -
Nucleoside triphosphate tripolyhydrolase | GTP + H2O -> Guanosine + Inorganic triphosphate | cytosol | - | BWG_RS00815 | -
Nucleoside triphosphate pyrophosphorylase (atp) | ATP + H2O -> AMP + H+ + Diphosphate | cytosol | 3.6.1.8, 3.6.1.9 | BWG_RS13905 | -
Ribonucleoside-diphosphate reductase (GDP) | GDP + Reduced thioredoxin -> DGDP + H2O + Oxidized thioredoxin | cytosol | 1.17.4.1 | ((BWG_RS11105 and BWG_RS11110) and BWG_RS19110) or ((BWG_RS11105 and BWG_RS11110) and BWG_RS12925) | -
Deoxyguanylate kinase (dGMP:ATP) | ATP + DGMP <-> ADP + DGDP | cytosol | 2.7.4.13, 2.7.4.12, 2.7.4.8 | BWG_RS18405 | -
Nucleoside-diphosphate kinase (ATP:dGDP) | ATP + DGDP <-> ADP + DGTP | cytosol | 2.7.4.6 | BWG_RS01980 or BWG_RS12575 | -
Nucleoside triphosphate pyrophosphorylase (dgtp) | DGTP + H2O -> DGMP + H+ + Diphosphate | cytosol | 3.6.1.-, 3.6.1.19, 3.6.1.9 | BWG_RS00505 or BWG_RS13905 | -
5'-nucleotidase (dGMP) | DGMP + H2O -> Deoxyguanosine + Phosphate | cytosol | 3.1.3.5, 3.1.3.89 | BWG_RS11400 or BWG_RS13720 | -
Nucleoside triphosphate tripolyhydrolase | DGTP + H2O -> Deoxyguanosine + Inorganic triphosphate | cytosol | 3.1.5.1 | BWG_RS00815 | -
Ribonucleoside-triphosphate reductase (ATP) (flavodoxin) | ATP + 2 Flavodoxin reduced + 2 H+ -> DATP + 2 Flavodoxin semi oxidized + H2O | cytosol | - | (BWG_RS03065 and BWG_RS19850 and BWG_RS21840 and BWG_RS21835) or (BWG_RS14510 and BWG_RS19850 and BWG_RS21840 and BWG_RS21835) or (BWG_RS03065 and BWG_RS21840) or (BWG_RS14510 and BWG_RS21840) | -
DATP amine hydrolysis (spontaneous) | DATP + H2O + H+ -> DITP(4-) + Ammonium | cytosol | - | none (spontaneous) | -
Nucleoside triphosphate pyrophosphorylase (ditp) | DITP(4-) + H2O -> DIMP C10H12N4O7P + H+ + Diphosphate | cytosol | 3.6.1.66, 3.6.1.- | BWG_RS14795 | -
5'-nucleotidase (dIMP) | DIMP C10H12N4O7P + H2O -> Deoxyinosine + Phosphate | cytosol | - | BWG_RS11400 or BWG_RS13720 | -
Nucleoside-triphosphatase (dITP) | DITP(4-) + H2O -> DIDP; 2'-deoxyinosine-5'-diphosphate(3-) + H+ + Phosphate | cytosol | - | BWG_RS22720 | -
Nucleoside-diphosphate kinase (ATP:dADP) | ATP + DADP <-> ADP + DATP | cytosol | 2.7.4.6 | BWG_RS01980 or BWG_RS12575 | -
Nucleoside triphosphate pyrophosphorylase (datp) | DATP + H2O -> DAMP + H+ + Diphosphate | cytosol | 3.6.1.19, 3.6.1.9 | BWG_RS13905 or BWG_RS09240 | -
Deoxyadenylate kinase | ATP + DAMP <-> ADP + DADP | cytosol | 2.7.4.11, 2.7.4.13, 2.7.4.3 | BWG_RS01980 | -
5'-nucleotidase (dAMP) | DAMP + H2O -> Deoxyadenosine + Phosphate | cytosol | 3.1.3.5, 3.1.3.89 | BWG_RS11400 or BWG_RS13720 | -
Deoxyadenosine deaminase | Deoxyadenosine + H2O + H+ -> Deoxyinosine + Ammonium | cytosol | 3.5.4.4 | BWG_RS07950 | -
Ribonucleoside-diphosphate reductase (UDP) | Reduced thioredoxin + UDP -> DUDP + H2O + Oxidized thioredoxin | cytosol | 1.17.4.1 | ((BWG_RS11105 and BWG_RS11110) and BWG_RS19110) or ((BWG_RS11105 and BWG_RS11110) and BWG_RS12925) | -
Ribonucleoside-diphosphate reductase (ADP) | ADP + Reduced thioredoxin -> DADP + H2O + Oxidized thioredoxin | cytosol | 1.17.4.1 | ((BWG_RS11105 and BWG_RS11110) and BWG_RS12925) or ((BWG_RS11105 and BWG_RS11110) and BWG_RS19110) | -
Ribonucleoside-diphosphate reductase (ADP) (glutaredoxin) | ADP + Glutaredoxin (reduced) -> DADP + Glutaredoxin (oxidized) + H2O | cytosol | - | (BWG_RS05085 and (BWG_RS13365 and BWG_RS13370)) or (BWG_RS18215 and (BWG_RS13365 and BWG_RS13370)) or (BWG_RS08115 and (BWG_RS13365 and BWG_RS13370)) or (BWG_RS03940 and (BWG_RS13365 and BWG_RS13370)) | -
5'-nucleotidase (GMP) | GMP + H2O -> Guanosine + Phosphate | periplasm | 3.1.3.5 | ushA [BWG_RS02010] or BWG_RS20890 | -
5'-nucleotidase (UMP) | H2O + UMP -> Phosphate + Uridine | periplasm | 3.1.3.5 | ushA [BWG_RS02010] or BWG_RS20890 | -
5'-nucleotidase (dCMP) | DCMP + H2O -> Deoxycytidine + Phosphate | periplasm | 3.1.3.5, 3.1.3.89 | ushA [BWG_RS02010] or BWG_RS20890 | -
5'-nucleotidase (CMP) | CMP + H2O -> Cytidine + Phosphate | periplasm | 3.1.3.5, 3.1.3.91 | ushA [BWG_RS02010] or BWG_RS20890 | -
5'-nucleotidase (dTMP) | DTMP + H2O -> Phosphate + Thymidine | periplasm | 3.1.3.35, 3.1.3.89, 3.1.3.5 | ushA [BWG_RS02010] or BWG_RS20890 | -
Ribonucleoside-diphosphate reductase (UDP) (glutaredoxin) | Glutaredoxin (reduced) + UDP -> DUDP + Glutaredoxin (oxidized) + H2O | cytosol | - | (BWG_RS03940 and (BWG_RS13365 and BWG_RS13370)) or (BWG_RS05085 and (BWG_RS13365 and BWG_RS13370)) or (BWG_RS18215 and (BWG_RS13365 and BWG_RS13370)) or (BWG_RS08115 and (BWG_RS13365 and BWG_RS13370)) | -
Ribonucleoside-triphosphate reductase (GTP) (flavodoxin) | 2 Flavodoxin reduced + GTP + 2 H+ -> DGTP + 2 Flavodoxin semi oxidized + H2O | cytosol | - | (BWG_RS03065 and BWG_RS19850 and BWG_RS21840 and BWG_RS21835) or (BWG_RS14510 and BWG_RS19850 and BWG_RS21840 and BWG_RS21835) or (BWG_RS03065 and BWG_RS21840) or (BWG_RS14510 and BWG_RS21840) | -
Ribonucleoside-diphosphate reductase (GDP) (glutaredoxin) | GDP + Glutaredoxin (reduced) -> DGDP + Glutaredoxin (oxidized) + H2O | cytosol | - | (BWG_RS03940 and (BWG_RS13365 and BWG_RS13370)) or (BWG_RS18215 and (BWG_RS13365 and BWG_RS13370)) or (BWG_RS05085 and (BWG_RS13365 and BWG_RS13370)) or (BWG_RS08115 and (BWG_RS13365 and BWG_RS13370)) | -